MNXR150156: tetradecanoyl-[acyl-carrier protein] hydrolase

Reaction: tetradecanoate + Acyl-carrier protein = myristoyl-[acyl-carrier protein] + H2O
Not balanced or not checked.
Compounds:
- tetradecanoate (MNXM314; chebi:30807), C14H27O2, charge -1, SMILES CCCCCCCCCCCCCC(=O)[O-]
- Acyl-carrier protein (MNXM740694; keggC:C00229), H4S*, charge 0, SMILES [H]S[*]([H])([H])[H]
- myristoyl-[acyl-carrier protein] (MNXM728548; chebi:50651), C14H27OS*, charge 0, SMILES [*]SC(=O)CCCCCCCCCCCCC
- H2O (WATER; mnx:WATER), H2O, charge 0, SMILES [H]O[H]
EC numbers: 3.1.2.14 (oleoyl-[acyl-carrier-protein] hydrolase)

The same reaction in each source database:
- KEGG R08159 (tetradecanoyl-[acyl-carrier protein] hydrolase): Tetradecanoyl-[acp] + H2O <=> Acyl-carrier protein + Tetradecanoic acid
